A lipid-related gene of Homo sapiens (LIPID MAPS Proteome Database).

EC Number: 2.7.1.107
Summary: The protein encoded by this gene belongs to the eukaryotic diacylglycerol kinase family. It acts as a modulator that competes with protein kinase C for the second messenger diacylglycerol in intracellular signaling pathways. It also plays an important role in the resynthesis of phosphatidylinositols and phosphorylating diacylglycerol to phosphatidic acid. Alternative splicing occurs at this locus and four transcript variants encoding the same protein have been identified. [provided by RefSeq, Jul 2008]
Catalytic Activity: ATP + 1,2-diacyl-sn-glycerol = ADP + 1,2- diacyl-sn-glycerol 3-phosphate.
Enzyme Regulation: Stimulated by calcium and phosphatidylserine. Phosphorylated by protein kinase C.
Function: Upon cell stimulation converts the second messenger diacylglycerol into phosphatidate, initiating the resynthesis of phosphatidylinositols and attenuating protein kinase C activity.
Similarity: Belongs to the eukaryotic diacylglycerol kinase family.
Similarity: Contains 1 DAGKc domain. {ECO
Similarity: Contains 2 EF-hand domains. {ECO
Similarity: Contains 2 phorbol-ester/DAG-type zinc fingers.
Subunit: Monomer.
Tissue Specificity: Lymphocytes and oligodendroglial cells.
KEGG pathways: Glycerolipid metabolism; Glycerophospholipid metabolism; Metabolic pathways
GO function: ATP binding (IEA); calcium ion binding (IEA); diacylglycerol kinase activity (TAS); NAD+ kinase activity (IEA); phospholipid binding (IEA)
GO process: blood coagulation (TAS); intracellular signal transduction (TAS); platelet activation (TAS); protein kinase C-activating G-protein coupled receptor signaling pathway (IEA)
GO component: cytosol (IEA); membrane (IDA); plasma membrane (TAS)
Domains: ATP-NAD kinase-like domain; Diacylglycerol kinase type I, N-terminal; Diacylglycerol kinase, accessory domain; Diacylglycerol kinase, catalytic domain; EF-Hand 1, calcium-binding site; EF-hand domain; EF-hand domain pair; Protein kinase C-like, phorbol ester/diacylglycerol-binding domain

This is DGKA, diacylglycerol kinase, alpha 80kDa (Homo sapiens).